a cis,cis-delta15,27-C46:2-[acp] (cpd28403) in ModelSEED biochemistry

formula C60H112N3O9PR2S, charge 0; SMILES *[NH2+][C@@H](COP(=O)([O-])OCC(C)(C)[C@@H](O)C(=O)NCCC(=O)NCCSC(=O)CCCCCCCCCCCCC/C=C\CCCCCCCCCC/C=C\CCCCCCCCCCCCCCCCCC)C(*)=O

Synonyms: cis-cis-D15-27-C46-2-ACPs

MetaCyc cis-cis-D15-27-C46-2-ACPs

Formed in:
- NADH + H+ + a trans-delta2-cis,cis-delta15,27-C46:3-[acp] <=> NAD + a cis,cis-delta15,27-C46:2-[acp] (rxn26684, EC 1.3.1.10)
Consumed in:
- Malonyl-acyl-carrierprotein- + a cis,cis-delta15,27-C46:2-[acp] <=> CO2 + Holo-ACP-Synthases + a cis,cis-delta17,29-3-oxo-C48:2-[acp] (rxn26690, EC 2.3.1.179)
- Malonyl-acyl-carrierprotein- + a cis,cis-delta15,27-C46:2-[acp] <=> CO2 + ACP + a cis,cis-delta17,29-3-oxo-C48:2-[acp] (rxn47514)